Pathway figure: Mammalian UPR
Paper: Endoplasmic Reticulum Stress in Bone Metastases. Longyong Xu, et al. Front Oncol. 2020;10:1100. PMC7396666, F2
Candidate Homo sapiens genes, from OCR of the figure and alias matching: ATF6, XBP1, EIF2A, ATF4, LOX

Caption: Overview of the mammalian UPR. The three ER resident sensors (IRE1α, PERK, and ATF6) transduce information about the protein folding status of the ER to the cytosol and nucleus to restore the protein folding capacity. Under normal conditions, the sensors are inactivated by binding to the chaperone BiP. Under ER stress conditions, the sensors are activated by BiP dissociation and/or direct misfolded protein binding. Each pathway uses a different mechanism for signal transduction upon activation. IRE1α dimerizes, autophosphorylates, and triggers its RNase activity. This leads to the splicing of the XBP1 mRNA to produce an active transcription factor, spliced XBP1 (XBP1s). XBP1s induces the transcription of the genes encoding protein chaperones, ERAD, and phospholipid synthesis. The RNase activity of IRE1α also degrades certain mRNAs through RIDD. Activated IRE1α can activate the JNK, p38, ERK, and NF-kB pathways, thus playing an XBP1-independent role to modulate diverse cellular responses. Upon activation, PERK phosphorylates eIF2α, leading to global translational attenuation while selectively mediating translation of ATF4. In turn, ATF4 induces the expression of genes involved in amino acid metabolism, proapoptotic factor DDIT3/CHOP, and antioxidant responses (HO1). PERK also phosphorylates and stabilizes NRF2, a transcription factor involved in redox metabolism. ATF6 is transported to the Golgi apparatus under ER stress, where it is processed by S1P and S2P, releasing its cytosolic domain fragment as a transcription factor. ATF6 activates genes encoding protein chaperones, ERAD components, and XBP1. Abbreviations: ATF, activating transcription factor; BiP, binding immunoglobulin protein; DDIT3, DNA damage inducible transcript 3; eIF2α, eukaryotic translation initiation factor 2 subunit 1; ER, endoplasmic reticulum; ERAD, ER-associated protein degradation; HO1, heme oxygenase 1; IRE1α, inositol-requiring enzyme 1α; JNK, c-Jun N-terminal kinase; NF-kB, nuclear factor kappa light-chain enhancer of activated B cells; NRF2, NF-E2-related factor 2; PERK, PKR-like ER kinase; RIDD, regulated IRE1α dependent decay of mRNA; S1P and S2P, site 1 and site 2 proteases; UPR, unfolded protein response.
